Curated chemical-gene interactions, Comparative Toxicogenomics Database
Organism: Danio rerio

The compound results in decreased expression of mRNA:
- bcl2a, gata4, klf2a, nkx2-5, tbx2b, myh7 (PMID 38272385)

The compound results in increased expression of mRNA:
- baxa, casp3a, myh6, tp53 (PMID 38272385)

The compound results in decreased expression of protein:
- cat, sod1 (PMID 38272385)

Interactions in context:
- Cysteamine inhibits the reaction [the compound results in decreased expression of CAT protein] (PMID 38272385)
- Cysteamine inhibits the reaction [the compound results in decreased expression of SOD1 protein] (PMID 38272385)

Effects on cell and tissue processes:
- the compound results in increased negative regulation of reactive oxygen species biosynthetic process, in Embryo, Nonmammalian, Heart (PMID 38272385)
- the compound results in increased positive regulation of apoptotic process, in Embryo, Nonmammalian, Heart, Myocytes, Cardiac (PMID 38272385)
- the compound results in increased positive regulation of lipid catabolic process, in Embryo, Nonmammalian, Heart (PMID 38272385)
- the compound results in increased positive regulation of reactive oxygen species biosynthetic process, in Embryo, Nonmammalian, Heart (PMID 38272385)
- Cysteamine inhibits the reaction [the compound affects regulation of heart morphogenesis], in Embryo, Nonmammalian, Heart (PMID 38272385)
- the compound affects regulation of heart morphogenesis, in Embryo, Nonmammalian, Heart (PMID 38272385)

Compound: Dimethyl Fumarate (MeSH D000069462)
